Pathway: lipoprotein biosynthesis (diacylglyceryl transfer)
Organism: Brucella suis (strain ATCC 23445 / NCTC 10510)

Class: Protein modification

Member: Phosphatidylglycerol--prolipoprotein diacylglyceryl transferase, gene lgt (BSUIS_A1587), UniProt B0CHW7, EC 2.5.1.145
  L-cysteinyl-[prolipoprotein] + a 1,2-diacyl-sn-glycero-3-phospho-(1'-sn-glycerol) = an S-1,2-diacyl-sn-glyceryl-L-cysteinyl-[prolipoprotein] + sn-glycerol 1-phosphate + H(+) [RHEA:56712]
  Location: Cell inner membrane; Multi-pass membrane protein
  Function: Catalyzes the transfer of the diacylglyceryl group from phosphatidylglycerol to the sulfhydryl group of the N-terminal cysteine of a prolipoprotein, the first step in the formation of mature lipoproteins.
  Evidence for the pathway: by sequence model
